MNXR170820: 3beta-hydroxy-Delta(5)-steroid dehydrogenase

Reaction: NADH + H(+) + 17beta-hydroxy-androst-5-en-3-one = androst-5-en-3beta,17beta-diol + NAD(+)
Mass and charge balanced.
EC numbers: 1.1.1.145 (3beta-hydroxy-Delta(5)-steroid dehydrogenase)

The same reaction in each source database:
- MetaCyc RXN-21988: androstenediol + NAD+ => 17beta-hydroxyandrost-5-en-3-one + NADH + H+
- Rhea 56932: androst-5-en-3beta,17beta-diol + NAD(+) = 17beta-hydroxy-androst-5-en-3-one + NADH + H(+)
